Notch signaling in pancreatic cancer: Oncogene or tumor suppressor?
Notch signaling in pancreatic cancer: Oncogene or tumor suppressor?. Jacqueline L. Avila, et al. Trends Mol Med. ;19(5):320-327. PMC3648591, F1

In mammals, the main components of the Notch pathway include the 4 transmembrane Notch receptors (Notch1–4) and their cognate ligands, Delta-like (DLL) 1, -3, and -4, and Jagged1 and -2. Notch receptors expressed on the cell surface bind to the Delta and Jagged family of ligands on an adjacent cell, after which Notch undergoes a series of proteolytic cleavages. The first cleavage is mediated by either tumor-necrosis factor-α-converting enzyme (TACE) or ADAM10, followed by a second cleavage mediated by the gamma-secretase complex. This final cleavage releases the Notch intracellular domain (NICD) from the cell membrane, allowing this domain to translocate to the nucleus. Once in the nucleus, NICD binds to the transcription factor CSL, displacing corepressors and recruiting transcriptional activators, including the coactivator Mastermind-like1 (Maml). Gamma-secretase inhibitors (GSIs) block the cleavage of Notch receptors by the gamma-secretase complex, inhibiting the release of NICD from the cell membrane.

Text mining of the figure suggests these Homo sapiens genes: NOTCH2, CSHL1, ADAM17, NOTCH4, NOTCH1, NOTCH3, ADAM10
